A biochemical reaction

Equation:
Ceramide 1-phosphate + H2O <=> N-Acylsphingosine + Orthophosphate

Compounds:
* H2O (C00001, H2O)
* Orthophosphate (C00009, H3PO4)
* N-Acylsphingosine (C00195, C19H36NO3R)
* Ceramide 1-phosphate (C02960, C19H37NO6PR)

Substrate-product pairs:
* N-Acylsphingosine / Ceramide 1-phosphate (RC00017)

Pathways:
* Sphingolipid metabolism (map00600)
* Metabolic pathways (map01100)

The reaction described above: 3-sn-phosphatidate phosphohydrolase
KEGG reaction R06522

Enzymes:
* phosphatidate phosphatase (EC 3.1.3.4)
* (EC 3.1.3.-)

Orthologs:
* phospholipid phosphatase (PLPP1_2_3, K01080): human PLPP1, PLPP2, PLPP3
* sphingosine-1-phosphate phosphatase 1 (SGPP1, K04716): human SGPP1
* sphingosine-1-phosphate phosphotase 2 (SGPP2, K04717): human SGPP2

Comment:
* phosphohydrolase
